pyruvate fermentation to acetate I

Organism: Mycoplasma genitalium G37
Source: MgenCyc 16.0

Identifier: P142_PWY
Pathway class: Pathway
